A mathematical model (Mus musculus)

Compartments: compartment (size 1) GO:0005623

Species
- IKK: initial 0.1; UniProt O88351 Ikbkb; UniProt O88522 Ikbkg; UniProt Q60680 Chuk
- IKKIkBa: initial 0; UniProt O88351 Ikbkb; UniProt O88522 Ikbkg; UniProt Q60680 Chuk; UniProt Q9Z1E3 Nfkbia
- IKKIkBaNFkB: initial 0; UniProt O88351 Ikbkb; UniProt O88522 Ikbkg; UniProt Q60680 Chuk; UniProt Q9Z1E3 Nfkbia; UniProt P25799 Nfkb1
- IKKIkBb: initial 0; UniProt O88351 Ikbkb; UniProt O88522 Ikbkg; UniProt Q60680 Chuk; UniProt Q60778 Nfkbib
- IKKIkBbNFkB: initial 0; UniProt O88351 Ikbkb; UniProt O88522 Ikbkg; UniProt Q60680 Chuk; UniProt Q60778 Nfkbib; UniProt P25799 Nfkb1
- IKKIkBe: initial 0; UniProt O88351 Ikbkb; UniProt O88522 Ikbkg; UniProt Q60680 Chuk; UniProt O54910 Nfkbie
- IKKIkBeNFkB: initial 0; UniProt O88351 Ikbkb; UniProt O88522 Ikbkg; UniProt Q60680 Chuk; UniProt O54910 Nfkbie; UniProt P25799 Nfkb1
- IkBa: initial 0.19028; UniProt Q9Z1E3 Nfkbia
- IkBaNFkB: initial 0.082062; UniProt Q9Z1E3 Nfkbia; UniProt P25799 Nfkb1
- IkBan: initial 0.19326; UniProt Q9Z1E3 Nfkbia
- IkBanNFkBn: initial 0.0013739; UniProt Q9Z1E3 Nfkbia; UniProt P25799 Nfkb1
- IkBat: initial 0.0054868
- IkBb: initial 0.021428; UniProt Q60778 Nfkbib
- IkBbNFkB: initial 0.0090963; UniProt Q60778 Nfkbib; UniProt P25799 Nfkb1
- IkBbn: initial 0.021887; UniProt Q60778 Nfkbib
- IkBbnNFkBn: initial 0.00030061; UniProt Q60778 Nfkbib; UniProt P25799 Nfkb1
- IkBbt: initial 0.00063696
- IkBe: initial 0.015307; UniProt O54910 Nfkbie
- IkBeNFkB: initial 0.0064977; UniProt O54910 Nfkbie; UniProt P25799 Nfkb1
- IkBen: initial 0.015635; UniProt O54910 Nfkbie
- IkBenNFkBn: initial 0.00021473; UniProt O54910 Nfkbie; UniProt P25799 Nfkb1
- IkBet: initial 0.000455
- NFkB: initial 0.00025081; UniProt P25799 Nfkb1
- NFkBn: initial 0.00020366; UniProt P25799 Nfkb1
- sink: initial 0; fixed
- source: initial 1; fixed

Reactions
1. v1: NFkB + IKKIkBa => IKKIkBaNFkB
   rate = k7 * IKKIkBa * NFkB
   GO:0006461
2. v10: IkBb + IKK => IKKIkBb
   rate = k40 * IKK * IkBb
   GO:0006461
3. v11: IKKIkBb => IKK
   rate = k63 * IKKIkBb
   GO:0044257
4. v12: IKKIkBb => IKK + IkBb
   rate = k41 * IKKIkBb
   GO:0043241
5. v13: NFkB + IKKIkBe => IKKIkBeNFkB
   rate = k13 * IKKIkBe * NFkB
   GO:0006461
6. v14: IKKIkBeNFkB => NFkB + IKK
   rate = k15 * IKKIkBeNFkB
   GO:0044257
7. v15: IKKIkBeNFkB => NFkB + IKKIkBe
   rate = k14 * IKKIkBeNFkB
   GO:0043241
8. v16: IkBe + IKK => IKKIkBe
   rate = k46 * IKK * IkBe
   GO:0006461
9. v17: IKKIkBe => IKK
   rate = k64 * IKKIkBe
   GO:0044257
10. v18: IKKIkBe => IkBe + IKK
   rate = k47 * IKKIkBe
   GO:0043241
11. v19: IkBaNFkB + IKK => IKKIkBaNFkB
   rate = k52 * IKK * IkBaNFkB
   GO:0006461
12. v2: IKKIkBaNFkB => NFkB + IKK
   rate = k9 * IKKIkBaNFkB
   GO:0043241
13. v20: IKKIkBaNFkB => IkBaNFkB + IKK
   rate = k53 * IKKIkBaNFkB
   GO:0043241
14. v21: IkBbNFkB + IKK => IKKIkBbNFkB
   rate = k55 * IKK * IkBbNFkB
   GO:0006461
15. v22: IKKIkBbNFkB => IkBbNFkB + IKK
   rate = k56 * IKKIkBbNFkB
   GO:0043241
16. v23: IKK + IkBeNFkB => IKKIkBeNFkB
   rate = k58 * IKK * IkBeNFkB
   GO:0006461
17. v24: IKKIkBeNFkB => IKK + IkBeNFkB
   rate = k59 * IKKIkBeNFkB
   GO:0043241
18. v25: IkBa + NFkB => IkBaNFkB
   rate = k1 * IkBa * NFkB
   GO:0006461
19. v26: 2 source => IkBat + 2 sink
   modifier: NFkBn (raises the rate)
   rate = k28 * NFkBn * NFkBn
   GO:0006351
20. v27: IkBaNFkB => IkBa + NFkB
   rate = k2 * IkBaNFkB
   GO:0043241
21. v28: NFkBn + IkBan => IkBanNFkBn
   rate = k21 * IkBan * NFkBn
   GO:0006461
22. v29: IkBanNFkBn => NFkBn + IkBan
   rate = k22 * IkBanNFkBn
   GO:0043241
23. v3: IKKIkBaNFkB => NFkB + IKKIkBa
   rate = k8 * IKKIkBaNFkB
   GO:0043241
24. v30: IkBanNFkBn => IkBaNFkB
   rate = k54 * IkBanNFkBn
   GO:0051168
25. v31: IkBaNFkB => NFkB
   rate = k16 * IkBaNFkB
   GO:0044257
26. v32: IkBat => sink
   rate = k29 * IkBat
   GO:0044257
27. v33: IkBan => IkBa
   rate = k39 * IkBan
   GO:0051168
28. v34: IkBa => IkBan
   rate = k38 * IkBa
   GO:0000060
29. v35: source => IkBa + sink
   modifier: IkBat (raises the rate)
   rate = k36 * IkBat
   GO:0006412
30. v36: IkBb + NFkB => IkBbNFkB
   rate = k3 * IkBb * NFkB
   GO:0006461
31. v37: IkBbNFkB => IkBb + NFkB
   rate = k4 * IkBbNFkB
   GO:0043241
32. v38: IkBbn + NFkBn => IkBbnNFkBn
   rate = k23 * IkBbn * NFkBn
   GO:0006461
33. v39: IkBbnNFkBn => IkBbn + NFkBn
   rate = k24 * IkBbnNFkBn
   GO:0043241
34. v4: IKK + IkBa => IKKIkBa
   rate = k34 * IKK * IkBa
   GO:0006461
35. v40: IkBbnNFkBn => IkBbNFkB
   rate = k57 * IkBbnNFkBn
   GO:0006611
36. v41: IkBbNFkB => NFkB
   rate = k17 * IkBbNFkB
   GO:0044257
37. v42: IkBbt => sink
   rate = k31 * IkBbt
   GO:0044257
38. v43: IkBbn => IkBb
   rate = k45 * IkBbn
   GO:0006611
39. v44: IkBb => IkBbn
   rate = k44 * IkBb
   GO:0000060
40. v45: source => IkBb + sink
   modifier: IkBbt (raises the rate)
   rate = k42 * IkBbt
41. v46: NFkB + IkBe => IkBeNFkB
   rate = k5 * IkBe * NFkB
   GO:0006461
42. v47: IkBeNFkB => NFkB + IkBe
   rate = k6 * IkBeNFkB
   GO:0043241
43. v48: NFkBn + IkBen => IkBenNFkBn
   rate = k25 * IkBen * NFkBn
   GO:0006461
44. v49: IkBenNFkBn => IkBen + NFkBn
   rate = k26 * IkBenNFkBn
   GO:0043241
45. v5: IKKIkBa => IKK
   rate = k62 * IKKIkBa
   GO:0044257
46. v50: IkBenNFkBn => IkBeNFkB
   rate = k60 * IkBenNFkBn
   GO:0006611
47. v51: IkBeNFkB => NFkB
   rate = k18 * IkBeNFkB
   GO:0044257
48. v52: IkBet => sink
   rate = k33 * IkBet
   GO:0044257
49. v53: IkBen => IkBe
   rate = k51 * IkBen
   GO:0006611
50. v54: IkBe => IkBen
   rate = k50 * IkBe
   GO:0000060
51. v55: source => IkBe + sink
   modifier: IkBet (raises the rate)
   rate = k48 * IkBet
52. v56: NFkBn => NFkB
   rate = k20 * NFkBn
   GO:0006611
53. v57: NFkB => NFkBn
   rate = k19 * NFkB
   GO:0000060
54. v58: source => IkBat
   rate = k27 * source
   GO:0006351
55. v59: source => IkBbt
   rate = k30 * source
   GO:0006351
56. v6: IKKIkBa => IKK + IkBa
   rate = k35 * IKKIkBa
   GO:0043241
57. v60: source => IkBet
   rate = k32 * source
   GO:0006351
58. v61: IkBa => sink
   rate = k37 * IkBa
   GO:0044257
59. v62: IkBb => sink
   rate = k43 * IkBb
   GO:0044257
60. v63: IkBe => sink
   rate = k49 * IkBe
   GO:0044257
61. v64: IKK => sink
   rate = k61 * IKK
   GO:0044257
62. v7: IKKIkBb + NFkB => IKKIkBbNFkB
   rate = k10 * IKKIkBb * NFkB
   GO:0006461
63. v8: IKKIkBbNFkB => IKK + NFkB
   rate = k12 * IKKIkBbNFkB
   GO:0044257
64. v9: IKKIkBbNFkB => IKKIkBb + NFkB
   rate = k11 * IKKIkBbNFkB
   GO:0043241

Parameters
k1 = 0.5; k10 = 0.5; k11 = 0.0005; k12 = 0.0075; k13 = 0.5; k14 = 0.0005; k15 = 0.011; k16 = 2.25e-05; k17 = 2.25e-05; k18 = 2.25e-05; k19 = 0.09; k2 = 0.0005
k20 = 8e-05; k21 = 0.5; k22 = 0.0005; k23 = 0.5; k24 = 0.0005; k25 = 0.5; k26 = 0.0005; k27 = 1.54e-06; k28 = 0.0165; k29 = 0.00028; k3 = 0.5; k30 = 1.78e-07
k31 = 0.00028; k32 = 1.27e-07; k33 = 0.00028; k34 = 0.0225; k35 = 0.00125; k36 = 0.00408; k37 = 0.000113; k38 = 0.0003; k39 = 0.0002; k4 = 0.0005; k40 = 0.006; k41 = 0.00175
k42 = 0.00408; k43 = 0.000113; k44 = 0.00015; k45 = 0.0001; k46 = 0.009; k47 = 0.00175; k48 = 0.00408; k49 = 0.000113; k5 = 0.5; k50 = 0.00015; k51 = 0.0001; k52 = 0.185
k53 = 0.00125; k54 = 0.0138; k55 = 0.048; k56 = 0.00175; k57 = 0.0052; k58 = 0.07; k59 = 0.00175; k6 = 0.0005; k60 = 0.0052; k61 = 0.00012; k62 = 0.00407; k63 = 0.0015
k64 = 0.0022; k7 = 0.5; k8 = 0.0005; k9 = 0.0204

This is ihekwaba1 (SBML model, repository ICB-DCM/solverstudy).

Organism: Mus musculus